tRNA containing 5-methylcytosine (cpd12481) in ModelSEED biochemistry

formula C10H13N3O11P2R2, charge -2, mass 647.0; SMILES *OP(=O)([O-])OC[C@H]1O[C@@H](n2cc(C)c(N)nc2=O)[C@H](O)[C@@H]1OP(=O)([O-])O*

Synonyms: 5-methylcytosine2278-in-25S-rRNA; 5-methylcytosine2870-in-25S-rRNA; a 5-methylcytosine in 23S rRNA; a 5-methylcytosine in tRNA; a 5-methylcytosine2278 in 25S rRNA; a 5-methylcytosine2870 in 25S rRNA; tRNA containing 5-methylcytidine; tRNA-Containing-5-Methylcytosine

KEGG C04155; MetaCyc 5-Methyl-23S-rRNA-Cytosines, 5-methylcytosine2278-in-25S-rRNA, 5-methylcytosine2870-in-25S-rRNA

Formed in:
- S-Adenosyl-L-methionine + tRNA <=> S-Adenosyl-homocysteine + tRNA containing 5-methylcytosine (rxn05862, EC 2.1.1.29)
- S-Adenosyl-L-methionine + tRNA cytosine <=> S-Adenosyl-homocysteine + H+ + tRNA containing 5-methylcytosine (rxn14141, EC 2.1.1.202, 2.1.1.203)
- S-Adenosyl-L-methionine + tRNA-Holder <=> S-Adenosyl-homocysteine + tRNA containing 5-methylcytosine (rxn29930, EC 2.1.1.29)
- S-Adenosyl-L-methionine + 16S-rRNA-cytidine1402 <=> S-Adenosyl-homocysteine + H+ + tRNA containing 5-methylcytosine (rxn43983, EC 2.1.1.310, 2.1.1.311)